A KEGG ortholog group

[Pathways]
Neuroactive ligand-receptor interaction (map04080)
Phagosome (map04145)
Integrin signaling (map04518)
Complement and coagulation cascades (map04610)
Neutrophil extracellular trap formation (map04613)
Alcoholic liver disease (map04936)
Shigellosis (map05131)
Pertussis (map05133)
Legionellosis (map05134)
Leishmaniasis (map05140)
Chagas disease (map05142)
Staphylococcus aureus infection (map05150)
Tuberculosis (map05152)
Kaposi sarcoma-associated herpesvirus infection (map05167)
Herpes simplex virus 1 infection (map05168)
Coronavirus disease - COVID-19 (map05171)
Viral carcinogenesis (map05203)
Systemic lupus erythematosus (map05322)

[Diseases]
Classic complement pathway component defects (H00102)
Age-related macular degeneration (H00821)
Atypical hemolytic uremic syndrome (H01434)

[Functional classification]
KEGG Orthology (KO) > Brite Hierarchies > Protein families: metabolism > Peptidases and inhibitors
KEGG Orthology (KO) > Brite Hierarchies > Protein families: genetic information processing > Membrane trafficking
KEGG Orthology (KO) > Brite Hierarchies > Protein families: signaling and cellular processes > Exosome
Peptidases and inhibitors > Peptidase inhibitors > Family I39: alpha2M family
Membrane trafficking > Endocytosis > Phagocytosis > Opsonins
Exosome > Exosomal proteins > Exosomal proteins of other cancer cells

This ortholog is complement component 3.
KEGG ortholog K03990
Symbol: C3

[Genes in model organisms]
Homo sapiens (human): C3
Mus musculus (house mouse): C3
Rattus norvegicus (rat): C3
Danio rerio (zebrafish): c3a.2, c3a.1, c3a.6, c3a.3

[References]
de Bruijn MH and Fey GH. Human complement component C3: cDNA coding sequence and derived primary structure. Proc Natl Acad Sci U S A 82:708-12 (1985) PMID:2579379
Murray I et al. Acylation-stimulating protein (ASP): structure-function determinants of cell surface binding and triacylglycerol synthetic activity. Biochem J 342 ( Pt 1):41-8 (1999) doi:10.1042/bj3420041
